Curated chemical-gene interactions, Comparative Toxicogenomics Database
Organism: Homo sapiens

The compound analog results in increased secretion of protein:
- CCL2, CCL22, CCL3, CCL4, CCL7, CXCL8, IL1B, IL6, TNF (PMID 24885771)

The compound affects the expression of protein:
- BAX, BCL2 (PMID 26086747)

The compound analog results in increased activity of protein:
- CASP3 (PMID 21384495)

Interactions in context:
- [sodium arsenite co-treated with Cadmium Chloride co-treated with the compound co-treated with chromous chloride co-treated with lead acetate] results in decreased expression of APBA1 mRNA (PMID 12634122)
- [sodium arsenite co-treated with Cadmium Chloride co-treated with the compound co-treated with chromous chloride co-treated with lead acetate] results in decreased expression of BAG1 mRNA (PMID 12634122)
- [sodium arsenite co-treated with Cadmium Chloride co-treated with the compound co-treated with chromous chloride co-treated with lead acetate] results in decreased expression of BMP2 mRNA (PMID 12634122)
- [sodium arsenite co-treated with Cadmium Chloride co-treated with the compound co-treated with chromous chloride co-treated with lead acetate] results in increased expression of BMP4 mRNA (PMID 12634122)
- [sodium arsenite co-treated with Cadmium Chloride co-treated with the compound co-treated with chromous chloride co-treated with lead acetate] results in increased expression of CASP10 mRNA (PMID 12634122)
- [sodium arsenite co-treated with Cadmium Chloride co-treated with the compound co-treated with chromous chloride co-treated with lead acetate] results in decreased expression of CAT mRNA (PMID 12634122)
- [sodium arsenite co-treated with Cadmium Chloride co-treated with the compound co-treated with chromous chloride co-treated with lead acetate] results in decreased expression of CDKN1A mRNA (PMID 12634122)
- [sodium arsenite co-treated with Cadmium Chloride co-treated with the compound co-treated with chromous chloride co-treated with lead acetate] results in increased expression of CDKN2A mRNA (PMID 12634122)
- [sodium arsenite co-treated with Cadmium Chloride co-treated with the compound co-treated with chromous chloride co-treated with lead acetate] results in decreased expression of CKB mRNA (PMID 12634122)
- [sodium arsenite co-treated with Cadmium Chloride co-treated with the compound co-treated with chromous chloride co-treated with lead acetate] results in decreased expression of CKM mRNA (PMID 12634122)
- [sodium arsenite co-treated with Cadmium Chloride co-treated with the compound co-treated with chromous chloride co-treated with lead acetate] results in increased expression of COL6A2 mRNA (PMID 12634122)
- [sodium arsenite co-treated with Cadmium Chloride co-treated with the compound co-treated with chromous chloride co-treated with lead acetate] results in decreased expression of CXCR4 mRNA (PMID 12634122)
- [sodium arsenite co-treated with Cadmium Chloride co-treated with the compound co-treated with chromous chloride co-treated with lead acetate] results in decreased expression of DAB2 mRNA (PMID 12634122)
- [sodium arsenite co-treated with Cadmium Chloride co-treated with the compound co-treated with chromous chloride co-treated with lead acetate] results in decreased expression of EPB41L3 mRNA (PMID 12634122)
- [sodium arsenite co-treated with Cadmium Chloride co-treated with the compound co-treated with chromous chloride co-treated with lead acetate] results in decreased expression of EPHA5 mRNA (PMID 12634122)
- [sodium arsenite co-treated with Cadmium Chloride co-treated with the compound co-treated with chromous chloride co-treated with lead acetate] results in decreased expression of ERBB3 mRNA (PMID 12634122)
- [sodium arsenite co-treated with Cadmium Chloride co-treated with the compound co-treated with chromous chloride co-treated with lead acetate] results in decreased expression of ERCC2 mRNA (PMID 12634122)
- [sodium arsenite co-treated with Cadmium Chloride co-treated with the compound co-treated with chromous chloride co-treated with lead acetate] results in decreased expression of ERCC5 mRNA (PMID 12634122)
- [sodium arsenite co-treated with Cadmium Chloride co-treated with the compound co-treated with chromous chloride co-treated with lead acetate] results in decreased expression of FAT1 mRNA (PMID 12634122)
- [sodium arsenite co-treated with Cadmium Chloride co-treated with the compound co-treated with chromous chloride co-treated with lead acetate] results in increased expression of FOSL1 mRNA (PMID 12634122)
- [sodium arsenite co-treated with Cadmium Chloride co-treated with the compound co-treated with chromous chloride co-treated with lead acetate] results in decreased expression of GATA6 mRNA (PMID 12634122)
- [sodium arsenite co-treated with Cadmium Chloride co-treated with the compound co-treated with chromous chloride co-treated with lead acetate] results in decreased expression of GDF15 mRNA (PMID 12634122)
- [sodium arsenite co-treated with Cadmium Chloride co-treated with the compound co-treated with chromous chloride co-treated with lead acetate] results in decreased expression of GLI1 mRNA (PMID 12634122)
- [sodium arsenite co-treated with Cadmium Chloride co-treated with the compound co-treated with chromous chloride co-treated with lead acetate] results in increased expression of H2AC6 mRNA (PMID 12634122)
- [sodium arsenite co-treated with Cadmium Chloride co-treated with the compound co-treated with chromous chloride co-treated with lead acetate] results in decreased expression of HCK mRNA (PMID 12634122)
- [sodium arsenite co-treated with Cadmium Chloride co-treated with the compound co-treated with chromous chloride co-treated with lead acetate] results in decreased expression of ID1 mRNA (PMID 12634122)
- [sodium arsenite co-treated with Cadmium Chloride co-treated with the compound co-treated with chromous chloride co-treated with lead acetate] results in decreased expression of ID2 mRNA (PMID 12634122)
- [sodium arsenite co-treated with Cadmium Chloride co-treated with the compound co-treated with chromous chloride co-treated with lead acetate] results in decreased expression of IGFBP7 mRNA (PMID 12634122)
- [sodium arsenite co-treated with Cadmium Chloride co-treated with the compound co-treated with chromous chloride co-treated with lead acetate] results in increased expression of ITGB4 mRNA (PMID 12634122)
- [sodium arsenite co-treated with Cadmium Chloride co-treated with the compound co-treated with chromous chloride co-treated with lead acetate] results in increased expression of JUNB mRNA (PMID 12634122)
- [sodium arsenite co-treated with Cadmium Chloride co-treated with the compound co-treated with chromous chloride co-treated with lead acetate] results in increased expression of LRPAP1 mRNA (PMID 12634122)
- [sodium arsenite co-treated with Cadmium Chloride co-treated with the compound co-treated with chromous chloride co-treated with lead acetate] results in decreased expression of MAP2K6 mRNA (PMID 12634122)
- [sodium arsenite co-treated with Cadmium Chloride co-treated with the compound co-treated with chromous chloride co-treated with lead acetate] results in decreased expression of MAPK4 mRNA (PMID 12634122)
- [sodium arsenite co-treated with Cadmium Chloride co-treated with the compound co-treated with chromous chloride co-treated with lead acetate] results in decreased expression of MAPK9 mRNA (PMID 12634122)
- [sodium arsenite co-treated with Cadmium Chloride co-treated with the compound co-treated with chromous chloride co-treated with lead acetate] results in decreased expression of MATK mRNA (PMID 12634122)
- [sodium arsenite co-treated with Cadmium Chloride co-treated with the compound co-treated with chromous chloride co-treated with lead acetate] results in decreased expression of MCC mRNA (PMID 12634122)
- [sodium arsenite co-treated with Cadmium Chloride co-treated with the compound co-treated with chromous chloride co-treated with lead acetate] results in decreased expression of MCF2 mRNA (PMID 12634122)
- [sodium arsenite co-treated with Cadmium Chloride co-treated with the compound co-treated with chromous chloride co-treated with lead acetate] results in decreased expression of MIR9-1HG mRNA (PMID 12634122)
- [sodium arsenite co-treated with Cadmium Chloride co-treated with the compound co-treated with chromous chloride co-treated with lead acetate] results in decreased expression of MSH2 mRNA (PMID 12634122)
- [sodium arsenite co-treated with Cadmium Chloride co-treated with the compound co-treated with chromous chloride co-treated with lead acetate] results in increased expression of MT1X mRNA (PMID 12634122)
- [sodium arsenite co-treated with Cadmium Chloride co-treated with the compound co-treated with chromous chloride co-treated with lead acetate] results in increased expression of MT3 mRNA (PMID 12634122)
- [sodium arsenite co-treated with Cadmium Chloride co-treated with the compound co-treated with chromous chloride co-treated with lead acetate] results in decreased expression of MYCN mRNA (PMID 12634122)
- [sodium arsenite co-treated with Cadmium Chloride co-treated with the compound co-treated with chromous chloride co-treated with lead acetate] results in increased expression of NFIX mRNA (PMID 12634122)
- [sodium arsenite co-treated with Cadmium Chloride co-treated with the compound co-treated with chromous chloride co-treated with lead acetate] results in increased expression of NTHL1 mRNA (PMID 12634122)
- [sodium arsenite co-treated with Cadmium Chloride co-treated with the compound co-treated with chromous chloride co-treated with lead acetate] results in decreased expression of PIP5K1B mRNA (PMID 12634122)
- [sodium arsenite co-treated with Cadmium Chloride co-treated with the compound co-treated with chromous chloride co-treated with lead acetate] results in decreased expression of PLAAT4 mRNA (PMID 12634122)
- [sodium arsenite co-treated with Cadmium Chloride co-treated with the compound co-treated with chromous chloride co-treated with lead acetate] results in decreased expression of PTP4A1 mRNA (PMID 12634122)
- [sodium arsenite co-treated with Cadmium Chloride co-treated with the compound co-treated with chromous chloride co-treated with lead acetate] results in decreased expression of RET mRNA (PMID 12634122)
- [sodium arsenite co-treated with Cadmium Chloride co-treated with the compound co-treated with chromous chloride co-treated with lead acetate] results in decreased expression of SGK1 mRNA (PMID 12634122)
- [sodium arsenite co-treated with Cadmium Chloride co-treated with the compound co-treated with chromous chloride co-treated with lead acetate] results in decreased expression of SLC2A3 mRNA (PMID 12634122)
- [sodium arsenite co-treated with Cadmium Chloride co-treated with the compound co-treated with chromous chloride co-treated with lead acetate] results in decreased expression of SOD1 mRNA (PMID 12634122)
- [sodium arsenite co-treated with Cadmium Chloride co-treated with the compound co-treated with chromous chloride co-treated with lead acetate] results in decreased expression of SPINK1 mRNA (PMID 12634122)
- [sodium arsenite co-treated with Cadmium Chloride co-treated with the compound co-treated with chromous chloride co-treated with lead acetate] results in decreased expression of SSPN mRNA (PMID 12634122)
- [sodium arsenite co-treated with Cadmium Chloride co-treated with the compound co-treated with chromous chloride co-treated with lead acetate] results in decreased expression of STOM mRNA (PMID 12634122)
- [sodium arsenite co-treated with Cadmium Chloride co-treated with the compound co-treated with chromous chloride co-treated with lead acetate] results in decreased expression of TGFB2 mRNA (PMID 12634122)
- [sodium arsenite co-treated with Cadmium Chloride co-treated with the compound co-treated with chromous chloride co-treated with lead acetate] results in decreased expression of TM4SF1 mRNA (PMID 12634122)
- [sodium arsenite co-treated with Cadmium Chloride co-treated with the compound co-treated with chromous chloride co-treated with lead acetate] results in decreased expression of TNFRSF1B mRNA (PMID 12634122)
- [sodium arsenite co-treated with Cadmium Chloride co-treated with the compound co-treated with chromous chloride co-treated with lead acetate] results in decreased expression of TNFSF10 mRNA (PMID 12634122)
- [sodium arsenite co-treated with Cadmium Chloride co-treated with the compound co-treated with chromous chloride co-treated with lead acetate] results in decreased expression of VIM mRNA (PMID 12634122)
- [sodium arsenite co-treated with Cadmium Chloride co-treated with the compound co-treated with chromous chloride co-treated with lead acetate] results in decreased expression of WNT1 mRNA (PMID 12634122)
- [sodium arsenite co-treated with Cadmium Chloride co-treated with the compound co-treated with chromous chloride co-treated with lead acetate] results in decreased expression of WNT2 mRNA (PMID 12634122)

Effects on cell and tissue processes:
- the compound results in increased apoptotic process, in A549 Cells (PMID 26086747)
- the compound results in increased cellular response to DNA damage stimulus, in A549 Cells (PMID 26086747)
- the compound results in increased micronucleus organization, in A549 Cells (PMID 26086747)
- the compound analog results in increased positive regulation of cytokine production involved in immune response, in Monocytes, Cell Line (PMID 24885771)
- the compound analog results in increased positive regulation of macrophage migration, in Monocytes, Cell Line (PMID 24885771)
- the compound analog results in increased reactive oxygen species metabolic process, in Lung, Cell Line, Tumor (PMID 21384495)
- the compound analog results in increased reactive oxygen species metabolic process, in Keratinocytes, Cell Line (PMID 21384495)
- the compound affects regulation of mitochondrial membrane potential, in A549 Cells (PMID 26086747)

Compound: chromic oxide (MeSH C023600)
